Curated chemical-gene interactions, Comparative Toxicogenomics Database
Organism: Mus musculus

Interactions in context:
- the compound binds to and results in decreased activity of GABRA5 protein (PMID 20966663)

Effects on cell and tissue processes:
- the compound inhibits the reaction [Isoflurane results in decreased anesthesia-resistant memory], in Brain (PMID 20966663)
- the compound inhibits the reaction [Isoflurane results in decreased short-term memory], in Brain (PMID 20966663)

Compound: L 655,708 (MeSH C105490)
